3-deoxy-D-manno-octulosonate biosynthesis in Bradyrhizobium sp. (strain BTAi1 / ATCC BAA-1182)

Class: Carbohydrate biosynthesis

Sub-pathway: 3-deoxy-D-manno-octulosonate from D-ribulose 5-phosphate
Step 2 of 3: 2-dehydro-3-deoxyphosphooctonate aldolase, gene kdsA (BBta_4474), UniProt A5EK16, EC 2.5.1.55
  D-arabinose 5-phosphate + phosphoenolpyruvate + H2O = 3-deoxy-alpha-D-manno-2-octulosonate-8-phosphate + phosphate [RHEA:14053]
  Location: Cytoplasm
  Evidence for the pathway: by sequence model
